Glycolysis/Gluconeogenesis (SABIO-RK pathway) (part 3 of 3)

158. 4 ATP + 3 NAD+ + 2 Acetaldehyde <-> 4 ADP + 3 NADH + H+ + Succinate
   enzyme (EC ): Saccharomyces cerevisiae
159. H2O + NADP+ + Acetaldehyde <-> H+ + NADPH + Acetate
   aldehyde dehydrogenase [NAD(P)+] (EC 1.2.1.5): Homo sapiens; Saccharomyces cerevisiae ALD5 (P40047), ALD4 (P46367)
   aldehyde dehydrogenase (NAD+) (EC 1.2.1.3): Equus caballus ALDH2 (P12762)
   aminobutyraldehyde dehydrogenase (EC 1.2.1.19): Escherichia coli patD (P77674)
   aldehyde dehydrogenase (NADP+) (EC 1.2.1.4): Arthrobacter nicotinovorans aldh (Q8GAK7); Escherichia coli aldB (P37685); Rattus norvegicus; Saccharomyces cerevisiae ALD6 (P54115)
   2,5-dioxovalerate dehydrogenase (EC 1.2.1.26): Acinetobacter baylyi ACIAD0131 (Q6FFQ0)
   phenylacetaldehyde dehydrogenase (EC 1.2.1.39): Aromatoleum aromaticum ebA4954 (Q5P171)
   L-glutamate gamma-semialdehyde dehydrogenase (EC 1.2.1.88): Homo sapiens
   activators (+): Mg2+
160. ATP + 3-Phospho-D-glycerate <-> ADP + 3-Phospho-D-glyceroyl phosphate
   phosphoglycerate kinase (EC 2.7.2.3): Abramis brama; Acidovorax facilis; Beta vulgaris; Bos taurus PGK1 (Q3T0P6); Columba livia; Dromaius novae-hollandiae; Entamoeba histolytica EHI_188180 (C4M192); Equus caballus PGK1 (P00559); Escherichia coli pgk (P0A799); Gallus gallus PGK (P51903); Homo sapiens PGK1 (P00558); Lutjanus campechanus; Macropus fuliginosus; Macropus giganteus; Methanothermus fervidus pgk (P20971); Mus musculus Pgk2 (P09041), Pgk1 (P09411); Nitrosolobus multiformis; Nitrosolobus sp.; Nitrosospira sp. cbbK (Q4JDH2), Q4JDH3; Nitrosovibrio sp. cbbK (Q4JDG9), cbbK (Q4JDH0), cbbK (Q4JDH1); Oncorhynchus mykiss; Oryctolagus cuniculus; Ovis aries; Plasmodium falciparum; Pseudocheirus peregrinus; Pyrococcus woesei pgk (P61884); Rattus norvegicus Pgk1 (P16617); Saccharomyces cerevisiae PGK1 (P00560); Salmo trutta; Spinacia oleracea P29409; Sulfolobus solfataricus pgk (P50317); Sus scrofa PGK1 (Q7SIB7); Thermotoga maritima pgk/tpi (P36204); Thylogale billardieri; Trichosurus vulpecula; Turbatrix aceti; Vombatus ursinus; Zymomonas mobilis pgk (P09404)
   phosphoglycerate kinase (GTP) (EC 2.7.2.10): Entamoeba histolytica
   activators (+): Mg2+; Phosphate; Sulfate
   inhibitors (-): 2,3-Bisphosphoglycerate; 2-(p-Sulphophenylazo)-1,8-dihydroxy-3,6,-naphthalene disulphonic acid; AMP; Adenosine; Chloroquine; Hexametaphosphate; Hydroxyethylidene bisphosphonic acid; Iodoacetic acid; Mg2+; Phenylglyoxal; Phosphate; Sulfate
   cofactors: Mg2+
161. 3-Phospho-D-glycerate <-> 2-Phospho-D-glycerate
   phosphoglycerate mutase (2,3-diphosphoglycerate-dependent) (EC 5.4.2.11): Escherichia coli gpmA (P62707); Gallus gallus; Mus musculus; Oryctolagus cuniculus; Saccharomyces cerevisiae GPM1 (P00950); Schizosaccharomyces pombe gpm1 (P36623); Sus scrofa; Thermoplasma acidophilum Ta1347 (Q9HIJ2); Zymomonas mobilis gpmA (P30798)
   phosphoglycerate mutase (2,3-diphosphoglycerate-independent) (EC 5.4.2.12): Archaeoglobus fulgidus apgM1 (O28523); Bacillus subtilis; Brugia malayi; Caenorhabditis elegans; Escherichia coli gpmI (P37689); Geobacillus stearothermophilus; Onchocerca volvulus; Plasmodium falciparum; Triticum aestivum; Trypanosoma brucei PGAM (Q9NG18); Ustilago maydis UMAG_05339 (A0A0D1CH83); Zea mays P30792
   activators (+): 2,3-Bisphospho-D-glycerate; 2,3-Bisphosphoglycerate; Mn2+
   inhibitors (-): Vanadate
   cofactors: 2,3-Bisphospho-D-glycerate; 2,3-Bisphosphoglycerate
162. beta-D-Glucose + (Phosphate)n <-> beta-D-Glucose 6-phosphate + (Phosphate)n
163. ATP + beta-D-Glucose <-> ADP + beta-D-Glucose 6-phosphate
   glucokinase (EC 2.7.1.2): Rattus norvegicus
164. Glycerone phosphate + NADH <-> NAD+ + Glycerol
   glycerol-1-phosphatase (EC 1.1.1.8 3.1.3.21): Saccharomyces cerevisiae
165. NADP+ + Glycerol <-> H+ + NADPH + D-Glyceraldehyde
   alcohol dehydrogenase (NADP+) (EC 1.1.1.2): Gallus gallus; Mus musculus Akr1a1 (Q9JII6); Sus scrofa AKR1A1 (P50578)
   glycerol dehydrogenase (NADP+) (EC 1.1.1.72): Oryctolagus cuniculus; Trichoderma reesei gld1 (Q0GYU5)
   glycerol 2-dehydrogenase (NADP+) (EC 1.1.1.156): Trichoderma reesei gld2 (Q0GYU4)
   aldehyde reductase (EC 1.1.1.21): Homo sapiens AKR1B1 (P15121); Oryctolagus cuniculus AKR1B1 (P15122)
   20alpha-hydroxysteroid dehydrogenase (EC 1.1.1.149): Tetrahymena pyriformis P35430
   trans-1,2-dihydrobenzene-1,2-diol dehydrogenase (EC 1.3.1.20): Canis familiaris DHDH (Q9TV68); Macaca fuscata
   glucuronate reductase (EC 1.1.1.19): Homo sapiens
166. Phosphate + NAD+ + D-Glyceraldehyde <-> NADH + H+ + 1-Phospho-D-glycerate
   glyceraldehyde-3-phosphate dehydrogenase (phosphorylating) (EC 1.2.1.12): Homo sapiens GAPDH (P04406)
167. H2O + Glucose 6-phosphate <-> Phosphate + Glucose
   sugar-phosphatase (EC 3.1.3.23): Lactococcus lactis subsp. lactis
   N-acylneuraminate-9-phosphatase (EC 3.1.3.29): Homo sapiens NANP (Q8TBE9)
   glucose-6-phosphatase (EC 3.1.3.9): Mustela vison; Streptococcus bovis
   inositol-phosphate phosphatase (EC 3.1.3.25): Lilium longiflorum
   alkaline phosphatase (EC 3.1.3.1): Homo sapiens ALPI (P09923)
   5-amino-6-(5-phospho-D-ribitylamino)uracil phosphatase (EC 3.1.3.104): Bacillus subtilis ycsE (P42962)
   acid phosphatase (EC 3.1.3.2): Escherichia coli; Ipomoea batatas PAP1 (Q9SE00)
   Phosphoric monoester hydrolases (EC 3.1.3): Mus musculus
   activators (+): HPr S46A; HPr S46D; Mg2+
   cofactors: Fe3+; Mg2+; Mn2+
168. D-Glyceraldehyde 3-phosphate + H2O + NADP+ <-> H+ + NADPH + 3-Phospho-D-glycerate
   glyceraldehyde-3-phosphate dehydrogenase (NADP+) (EC 1.2.1.9): Apium graveolens Q9SNX8; Arachis hypogaea F8UX79; Clostridium acetobutylicum; Pisum sativum GAPN (P81406); Spinacia oleracea; Streptococcus mutans gapN (Q59931); Thermoproteus tenax gapN (O57693); Triticum aestivum GAPN (Q8LK61); Zea mays GPN1 (Q43272)
   enzyme (EC ): Chlamydomonas reinhardtii
   activators (+): ADP; AMP; Fructose 6-phosphate; Glucose 1-phosphate
   inhibitors (-): 2-Phosphoglycolate; 3-Aminopyridine adenine dinucleotide phosphate; 3-Phosphohydroxypyruvate; D-Erythrose 4-phosphate; Glyceraldehyde; Glycerol 2-phosphate; Hydrazine; L-Glyceraldehyde 3-phosphate; L-alpha-Glycerophosphate; Thionicotinamide adenine dinucleotide phosphate; alpha-Glycerophosphate
169. D-Glyceraldehyde 3-phosphate + Phosphate + NADP+ <-> Glycerate 1,3-bisphosphate + H+ + NADPH
   glyceraldehyde-3-phosphate dehydrogenase (NADP+) (EC 1.2.1.9): Pisum sativum GAPN (P81406)
   glyceraldehyde-3-phosphate dehydrogenase (NAD(P)+) (phosphorylating) (EC 1.2.1.59): Synechocystis sp. gap2 (P80505)
   glyceraldehyde-3-phosphate dehydrogenase (NADP+) (phosphorylating) (EC 1.2.1.13): Spinacia oleracea GAPB (P12860), GAPA (P19866)
170. D-Glyceraldehyde 3-phosphate + Phosphate + NAD+ <-> NADH + H+ + 3-Phospho-D-glyceroyl phosphate
   glyceraldehyde-3-phosphate dehydrogenase (phosphorylating) (EC 1.2.1.12): Entamoeba histolytica EHI_008200;EHI_167320;EHI_187020 (C4LVR9); Geobacillus stearothermophilus gap (P00362); Homo sapiens GAPDH (P04406); Jaculus orientalis P80534; Lactococcus lactis subsp. cremoris; Lactococcus lactis subsp. lactis; Mus musculus Gapdh (P16858); Oncorhynchus mykiss gapdh (O42259); Oryctolagus cuniculus GAPDH (P46406); Oryza sativa GAPC1 (Q0J8A4); Plasmodium falciparum; Rattus norvegicus Gapdh (P04797); Saccharomyces cerevisiae TDH2 (P00358), TDH3 (P00359), TDH1 (P00360); Spinacia oleracea; Streptococcus mutans gapC (Q8DVV3); Streptomyces arenae; Ustilago maydis GAPD (P09317); Zymomonas mobilis gap (P09316)
   glyceraldehyde-3-phosphate dehydrogenase (NAD(P)+) (phosphorylating) (EC 1.2.1.59): Bacillus subtilis gapB (O34425); Methanothermus fervidus gap (P10618); Synechocystis sp.
   glyceraldehyde-3-phosphate dehydrogenase (NADP+) (phosphorylating) (EC 1.2.1.13): Spinacia oleracea GAPB (P12860), GAPA (P19866)
   activators (+): Mg2+
   inhibitors (-): ADP; ADPribose; AMP; ATP; Phosphocreatine
171. D-Glyceraldehyde 3-phosphate <-> Glycerone phosphate
   triose-phosphate isomerase (EC 5.3.1.1): Clostridium perfringens tpiA (Q8XKU1); Deinococcus radiodurans tpiA (Q9RUP5); Entamoeba histolytica TPI (O02611); Equus caballus; Escherichia coli tpiA (P0A858); Gallus gallus TPI1 (P00940); Gemmata obscuriglobus A0A0M3KL18; Helicobacter pylori tpiA (P56076); Homo sapiens TPI1 (P60174); Mus musculus Tpi1 (P17751); Nostoc punctiforme tpiA (B2JA20); Oryctolagus cuniculus TPI1 (P00939); Oryza sativa TPI (P48494); Plasmodium falciparum TPI (Q07412); Rattus norvegicus Tpi1 (P48500); Saccharomyces cerevisiae TPI1 (P00942); Streptomyces coelicolor tpiA (Q9Z520); Sulfolobus solfataricus tpiA (Q97VM8); Trypanosoma P04789, P52270; Trypanosoma brucei brucei P04789; Trypanosoma cruzi P52270; Ustilago maydis UMAG_03299 (A0A0D1DYK6)
   activators (+): Mg2+
   inhibitors (-): 2-Phosphoglycolate; ADP; AMP; ATP; Arsenate; Glycerate 3-phosphate; Phosphoenolpyruvate; Phosphoglycolohydroxamate; sn-Glycerol 3-phosphate
172. D-Glyceraldehyde 3-phosphate + NAD+ + H2O <-> Glycerate 3-phosphate + NADH + H+
   glyceraldehyde-3-phosphate dehydrogenase (NADP+) (EC 1.2.1.9): Thermoproteus tenax gapN (O57693)
   activators (+): AMP; Glucose 1-phosphate
   inhibitors (-): NADPH
173. D-Glyceraldehyde 3-phosphate + H2O + NADP+ <-> Glycerate 3-phosphate + H+ + NADPH
   glyceraldehyde-3-phosphate dehydrogenase (NADP+) (EC 1.2.1.9): Spinacia oleracea; Streptococcus pyogenes gapN (Q99Z67); Triticum aestivum GAPN (Q8LK61)
   activators (+): Ca2+; K+; Mg2+
   cofactors: Mg2+
174. D-Glyceraldehyde 3-phosphate + Phosphate + NAD+ <-> Glycerate 1,3-bisphosphate + NADH + H+
   glyceraldehyde-3-phosphate dehydrogenase (NADP+) (EC 1.2.1.9): Pisum sativum GAPN (P81406)
   glyceraldehyde-3-phosphate dehydrogenase (phosphorylating) (EC 1.2.1.12): Aspergillus nidulans gpdA (P20445); Entamoeba histolytica; Escherichia coli gapA (P0A9B2), epd (P0A9B6); Geobacillus stearothermophilus gap (P00362); Glycine max GAPDH1 (Q9ZTG0); Hippoglossus hippoglossus; Homo sapiens GAPDH (P04406); Jaculus orientalis P80534; Mus musculus Gapdh (P16858); Oryctolagus cuniculus GAPDH (P46406); Palinurus versicolor P56649; Pinus sylvestris GAPC (P34924); Pisum sativum GAPC1 (P34922); Rattus norvegicus Gapdh (P04797); Saccharomyces cerevisiae TDH2 (P00358), TDH3 (P00359), TDH1 (P00360); Trichoderma koningii gpd1 (P17729), gpd2 (P17730); Trypanosoma brucei P10097, P22512
   glyceraldehyde-3-phosphate dehydrogenase (NADP+) (phosphorylating) (EC 1.2.1.13): Spinacia oleracea GAPA (P19866)
   inhibitors (-): 2,3-Bisphosphoglycerate; ADPribose; AMP; Dimethylglyoxal; Koningic acid; Pentalenolactone
   cofactors: Mg2+
175. ATP + D-Glucose <-> ADP + D-Glucose 6-phosphate
   hexokinase (EC 2.7.1.1): Asterias amurensis; Bacteroides fragilis Q64YW5; Bos taurus HK1 (P27595); Botrytis cinerea hxk (A1Z0M7); Candida albicans HXK1 (Q59RW5); Drosophila melanogaster; Entamoeba histolytica HXK1 (Q27647), HXK2 (Q27648); Gallus gallus; Homo sapiens HK1 (P19367), GCK (P35557), HK2 (P52789), HK3 (P52790); Kluyveromyces lactis RAG5 (P33284); Mus musculus; Nicotiana tabacum HXK2 (Q6Q8A5); Oncorhynchus mykiss HK1 (Q5G1T8); Oryctolagus cuniculus; Pisum sativum; Plasmodium falciparum HK (Q02155); Rana catesbeiana; Rattus norvegicus Hk1 (P05708), Hk2 (P27881), Hk3 (P27926); Saccharomyces cerevisiae HXK1 (P04806), HXK2 (P04807); Salmo salar; Schizosaccharomyces pombe hxk2 (P50521); Solanum chacoense; Solanum tuberosum HXK1 (O64390); Sulfolobus tokodaii ST2354 (Q96Y14); Sus scrofa; Thermoproteus tenax hxk (Q7ZAH1); Trypanosoma brucei Tb10.70.5800 (Q38C41), HK (Q95PL2); Trypanosoma cruzi Tc00.1047053508951.20 (Q4D3P5), Tc00.1047053510121.20 (Q4DQ27), HK (Q8ST54)
   glucokinase (EC 2.7.1.2): Acer pseudoplatanus; Aeropyrum pernix glk (Q9YA47); Botrytis cinerea glk (A1Z0M6); Escherichia coli glk (P0A6V8); Homo sapiens GCK (P35557); Lactococcus lactis subsp. lactis glk (Q9CE25); Lysinibacillus sphaericus glck (A0SZU9); Mus musculus; Mycobacterium tuberculosis ppgK (A5U654); Oncorhynchus mykiss GK (O93314); Pisum sativum; Rattus norvegicus Gck (P17712); Saccharomyces cerevisiae GLK1 (P17709); Saccharum officinarum; Salmo salar; Streptococcus pyogenes
   N-acetylglucosamine kinase (EC 2.7.1.59): Escherichia coli nagK (P75959)
   N-acylmannosamine kinase (EC 2.7.1.60): Escherichia coli nanK (P45425)
   fructokinase (EC 2.7.1.4): Escherichia coli mak (P23917)
   allose kinase (EC 2.7.1.55): Escherichia coli alsK (P32718)
   activators (+): 5-({3-isopropoxy-5-[2-(3-thienyl)ethoxy]benzoyl}amino)-1,3,4-thiadiazole-2-carboxylic acid; 6-[(3isobutoxy-5-isopropoxybenzoyl)amino]nicotinic acid; Sorbitol
   inhibitors (-): (3-Bromo-phenyl)-aminomethylene-1,1-bisphosphonate; (9-Ethyl-9H-3-carbazolyl)-aminomethylene-1,1-biphosphonate; 1,5-Anhydro-D-glucitol 6-phosphate; 1,5-Anhydroglucitol 6-phosphate; 2,3-Bisphosphoglycerate; 2-(Pyridin-4-yl)-1-hydroxyethane-1,1-bisphosphonate; 2-Deoxy-D-glucose; 2-Phospho-D-glycerate; ADP; AMP; ATP4-; D-Fructose; D-Fructose 6-phosphate; D-Galactose; D-Glucosamine; D-Glucose 1,6-bisphosphate; D-Lyxose; D-Mannose; D-Xylose; Diphosphate; Fructose 1,6-bisphosphate; Fructose 6-phosphate; Geigerinin; Glycerate 3-phosphate; Glycerone phosphate; Mg2+; N-Acetyl-D-glucosamine; N-Acetylglucosamine; Phosphate; Phosphoenolpyruvate; Reduced glutathione; Stearate; Trehalose 6-phosphate; alpha,beta-Methylene ADP; alpha-D-Mannoheptulopyranose
   cofactors: Magnesium chloride; Mg2+
176. D-Glucose <-> D-Glucose
   enzyme (EC ): Lactococcus lactis subsp. lactis; Mycoplasma gallisepticum; Plasmodium falciparum; Rattus norvegicus Slc2a1 (P11167); Saccharomyces cerevisiae; Spinacia oleracea Q9LLE2
   (EC -): Saccharomyces bayanus; Saccharomyces cerevisiae; Saccharum officinarum
177. ADP + D-Glucose <-> AMP + D-Glucose 6-phosphate
   ADP-specific glucokinase (EC 2.7.1.147): Homo sapiens ADPGK (Q9BRR6); Mus musculus; Pyrococcus horikoshii glkA (O58328)
   inhibitors (-): 8-Bromo-AMP
178. ADP + D-Glucose <-> AMP + Glucose 6-phosphate
   ADP-specific glucokinase (EC 2.7.1.147): Pyrococcus furiosus glkA (Q9V2Z6)
179. ATP + D-Glucose <-> ADP + Glucose 6-phosphate
   hexokinase (EC 2.7.1.1): Bos taurus; Brugia malayi Bm4678 (Q56VN6); Homo sapiens HK1 (P19367); Rattus norvegicus; Saccharomyces cerevisiae; Schistosoma mansoni Q26609; Schizosaccharomyces pombe hxk1 (Q09756); Trypanosoma cruzi HK (Q8ST54)
   glucokinase (EC 2.7.1.2): Homo sapiens GCK (P35557)
   activators (+): Mg2+
   inhibitors (-): 1,5-Anhydroglucitol 6-phosphate; 6-Aminoglucose; AMP; Diphosphate
180. beta-D-Fructose 6-phosphate + ATP <-> beta-D-Fructose 1,6-bisphosphate + ADP
   6-phosphofructokinase (EC 2.7.1.11): Rattus norvegicus Pfkm (P47858); Saccharomyces cerevisiae; Trypanosoma cruzi pfk (Q4E657)
   activators (+): AMP; beta-D-Fructose 2,6-bisphosphate
   cofactors: Mg2+
181. beta-D-Fructose 6-phosphate + Diphosphate <-> beta-D-Fructose 1,6-bisphosphate + Phosphate
   diphosphate---fructose-6-phosphate 1-phosphotransferase (EC 2.7.1.90): Thermoproteus tenax pfp (G4RK16)
   cofactors: Mg2+
182. beta-D-Glucose 6-phosphate <-> beta-D-Fructose 6-phosphate
183. H2O + D-Fructose 2,6-bisphosphate <-> Phosphate + D-Fructose 6-phosphate
   fructose-2,6-bisphosphate 2-phosphatase (EC 3.1.3.46): Gallus gallus Q91348; Homo sapiens PFKFB1 (P16118); Rattus norvegicus Pfkfb1 (P07953), Pfkfb4 (P25114), Pfkfb2 (Q9JJH5); Spinacia oleracea O64983
   activators (+): ATP; GTP; Mg2+
   inhibitors (-): AMP; Magnesium chloride; Mg2+
184. H2O + D-Fructose 2,6-bisphosphate <-> beta-D-Fructose 6-phosphate + Phosphate
   fructose-2,6-bisphosphate 2-phosphatase (EC 3.1.3.46): Rattus norvegicus Pfkfb1 (P07953)
   inhibitors (-): 2,5-Anhydro-D-mannitol 6-phosphate; D-Psicose 6-phosphate; L-Sorbose 6-phosphate
185. H2O + 2,3-Bisphosphoglycerate <-> Glycerate 3-phosphate + Phosphate
   phosphoglycerate mutase (2,3-diphosphoglycerate-dependent) (EC 5.4.2.11): Gallus gallus PGAM1 (Q5ZLN1); Homo sapiens PGAM1 (P18669); Saccharomyces cerevisiae
   bisphosphoglycerate mutase (EC 5.4.2.4): Equus caballus; Gallus gallus
   activators (+): 2-Phosphoglycolate; N-Tris(hydroxymethyl)methyl-2-aminoethanesulfonic acid
186. ATP + Coenzyme A + Acetate <-> Diphosphate + AMP + Acetyl-CoA
   acetate---CoA ligase (EC 6.2.1.1): Bacillus subtilis acsA (P39062); Escherichia coli acs (P27550), acs (Q8FAY8), acs (Q8X5T5); Methanothermobacter thermautotrophicus; Methanothrix thermoacetophila acsA (A0B8F1); Saccharomyces cerevisiae ACS2 (P52910), ACS1 (Q01574); Salmonella enterica acs (Q8ZKF6)
   propionate---CoA ligase (EC 6.2.1.17): Ralstonia solanacearum prpE (Q8XZ86); Salmonella enterica
   cofactors: Mg2+
187. ATP + Coenzyme A + Acetate <-> ADP + Phosphate + Acetyl-CoA
   acetate---CoA ligase (ADP-forming) (EC 6.2.1.13): Archaeoglobus fulgidus AF_1938 (O28341), AF_1211 (O29057); Methanocaldococcus jannaschii MJ0590 (Q58010); Pyrococcus furiosus acdBI (E7FHP1), acdAI (E7FI45), acdBII (Q8TZY8), acdAII (Q8U3D6)
188. 3-Phospho-D-glyceroyl phosphate <-> 2,3-Bisphospho-D-glycerate
189. H+ + NADPH + 3-Phospho-D-glyceroyl phosphate <-> D-Glyceraldehyde 3-phosphate + Phosphate + NADP+
   glyceraldehyde-3-phosphate dehydrogenase (NAD(P)+) (phosphorylating) (EC 1.2.1.59): Bacillus subtilis gapB (O34425); Methanothermus fervidus
   glyceraldehyde-3-phosphate dehydrogenase (phosphorylating) (EC 1.2.1.12): Geobacillus stearothermophilus gap (P00362)
   glyceraldehyde-3-phosphate dehydrogenase (NADP+) (phosphorylating) (EC 1.2.1.13): Spinacia oleracea GAPB (P12860), GAPA (P19866); Sulfolobus solfataricus gap (P39460)
   activators (+): ATP
190. 2-Phospho-D-glycerate + ATP <-> ADP + 2,3-Bisphospho-D-glycerate
   Phosphotransferases with a carboxyl group as acceptor (EC 2.7.2): Methanothermus fervidus
191. 2-Phospho-D-glycerate <-> Phosphoenolpyruvate + H2O
   phosphopyruvate hydratase (EC 4.2.1.11): Actinomyces naeslundii; Bacillus megaterium; Bacillus subtilis eno (P37869); Bos taurus ENO3 (Q3ZC09), ENO1 (Q9XSJ4); Busycon canaliculatum; Canis familiaris Q28226; Entamoeba histolytica ENO (P51555); Escherichia coli eno (P0A6P9); Glycine max Q6RIB7; Homo sapiens ENO1 (P06733), ENO2 (P09104), ENO3 (P13929); Ilyanassa obsoleta; Lactobacillus rhamnosus; Leuconostoc mesenteroides enolA (Q1ET73); Littorina littorea; Macaca mulatta; Mercenaria mercenaria; Mus musculus Eno1 (P17182), Eno2 (P17183); Mytilus edulis; Nucella lapillus; Oncorhynchus keta; Oncorhynchus kisutch; Oryctolagus cuniculus ENO3 (P25704); Planorbis corneus; Plasmodium falciparum ENO (Q27727), ENO (Q8IJN7); Pyrococcus furiosus eno (Q8U477); Rattus norvegicus Eno1 (P04764); Ricinus communis P42896; Saccharomyces cerevisiae ENO1 (P00924), ENO2 (P00925), ERR2 (P0CX11), ERR3 (P42222); Spinacia oleracea eno (Q9LEE0); Streptococcus mutans eno (Q8DTS9); Streptococcus pneumoniae eno (Q97QS2); Streptococcus pyogenes eno (Q5XD01); Streptococcus ratti; Streptococcus salivarius; Streptococcus sanguis A0A024F8D9; Sus scrofa ENO3 (Q1KYT0); Toxoplasma gondii ENO2 (Q9BPL7), ENO1 (Q9UAE6); Trachemys scripta Q9W7L1; Trypanosoma brucei Tb10.70.4740 (Q38BV6); Ustilago maydis UMAG_03356 (A0A0D1E2E4); Xenopus laevis eno1 (P08734); Zymomonas mobilis eno (P33675)
   activators (+): ADP; AMP; Cd2+; Cu2+; Mg2+; Mn2+; Potassium bromide; Zn2+
   inhibitors (-): (E)-Phosphoenol-2-ketobutyrate; (Z)-Phosphoenol-2-ketobutyrate; 1-Hydroxycyclopropane carboxylic acid; 2-Phospho 3-butynoate; 2-Phospho 3-chloro 3-butenoate; 2-Phosphoglycolate; 3-Aminoenolpyruvate 2-phosphate; 3-Chloro 2-phospholactate; ATP; Ca2+; Cd2+; Citrate; Co2+; Cu2+; D-Phospholactate; D-Tartronate semialdehyde phosphate; Diphosphate; Disodium fluorophosphate; F-; I-; Isocitrate; L-Phospholactate; Li+; Mg2+; Mn2+; Na+; NaCl; Ni2+; Nitrate; Perchlorate; Phosphate; Thiocyanate; Zn2+
   cofactors: Co2+; Mg2+; Mn2+; Ni2+; Zn2+
192. H+ + NADPH + Glucose <-> NADP+ + Sorbitol
   alcohol dehydrogenase (NADP+) (EC 1.1.1.2): Homo sapiens AKR1A1 (P14550)
   With NAD(+) or NADP(+) as acceptor (EC 1.1.1): Arabidopsis thaliana AKR4C9 (Q0PGJ6)
   aldehyde reductase (EC 1.1.1.21): Homo sapiens
193. ATP + Glucose <-> ADP + Glucose 6-phosphate
   hexokinase (EC 2.7.1.1): Ascaris suum Q6SYC5; Aspergillus niger hxk (O93964); Bos taurus HK1 (P27595); Canis familiaris; Entamoeba histolytica HXK1 (Q27647); Homo sapiens HK1 (P19367); Leishmania mexicana HK (Q4VT68); Mus musculus Hk2 (O08528), Hk1 (P17710); Oncorhynchus mykiss; Oryctolagus cuniculus; Plasmodium falciparum HK (Q02155); Rattus norvegicus Gck (P17712), Hk2 (P27881); Saccharomyces cerevisiae HXK1 (P04806), HXK2 (P04807); Schistosoma mansoni Q26609; Toxoplasma gondii HXK (Q969A8); Triticum aestivum Q52QT9; Ustilago maydis
   glucokinase (EC 2.7.1.2): Bufo marinus; Escherichia coli glk (P0A6V8); Geobacillus stearothermophilus; Rattus norvegicus Gck (P17712), Gckr (Q07071); Saccharomyces cerevisiae GLK1 (P17709); Streptococcus mutans; Sus scrofa
   glucokinase (EC 2.7.1.1 2.7.1.2): Rattus norvegicus
   N-acetylglucosamine kinase (EC 2.7.1.59): Escherichia coli nagK (P75959)
   activators (+): Phosphate
   inhibitors (-): 1,5-Anhydro-D-glucitol 6-phosphate; 1,5-Anhydroglucitol 6-phosphate; 2-Phospho-D-glycerate; AMP; Citrate; Cu2+; D-Erythrose 4-phosphate; D-Glyceraldehyde 3-phosphate; D-Mannose; D-Ribose 5-phosphate; D-Ribulose 5-phosphate; D-Xylose; D-Xylulose 5-phosphate; Diphosphate; Fructose; Fructose 6-phosphate; Glucose 1,6-diphosphate; Glycerate 3-phosphate; Glycerone phosphate; Hycanthone; Mannose 6-phosphate; N-((N-Glycylglycyl)glycyl)-2-amino-2-deoxy-D-glucose; N-(6-Aminohexanoyl)-2-amino-2-deoxy-D-glucose; N-(Glycylglycyl)-2-amino-2-deoxy-D-glucose; N-Acetylglucosamine; S-Nitrosoglutathione; alpha-D-Mannoheptulopyranose
   cofactors: Mg2+
194. Glucose <-> Glucose
   enzyme (EC ): Saccharomyces cerevisiae G2WB81, G2WFG8, HXT5 (P38695); Streptococcus pyogenes Q48Y96
   (EC -): Saccharomyces cerevisiae
   inhibitors (-): Maltose
195. beta-D-Fructose 1,6-bisphosphate <-> D-Glyceraldehyde 3-phosphate + Glycerone phosphate
   fructose-bisphosphate aldolase (EC 4.1.2.13): Oryctolagus cuniculus ALDOA (P00883); Rattus norvegicus; Saccharomyces cerevisiae
196. beta-D-Fructose 1,6-bisphosphate + H2O <-> beta-D-Fructose 6-phosphate + Phosphate
   fructose-bisphosphatase (EC 3.1.3.11): Spinacia oleracea P14766, P22418; Synechococcus elongatus Synpcc7942_0505 (Q31QY2), fbp (Q59943)
   inhibitors (-): AMP; Fructose 2,6-bisphosphate
   cofactors: Mg2+
197. ATP + 2,3-Bisphospho-D-glycerate <-> ADP + Phosphate + Cyclic 2,3-bisphospho-D-glycerate
   Forming phosphoric ester bonds (EC 6.5): Methanothermus fervidus
198. H2O + 2,3-Bisphospho-D-glycerate <-> Phosphate + 3-Phospho-D-glycerate
   phosphoglycerate mutase (2,3-diphosphoglycerate-dependent) (EC 5.4.2.11): Gallus gallus PGAM1 (Q5ZLN1); Homo sapiens BPGM (P07738)
   activators (+): 2-Phosphoglycolate
199. H2O + D-Glucose 1-phosphate <-> Phosphate + alpha-D-Glucose
200. ATP + AMP <-> 2 ADP
   adenylate kinase (EC 2.7.4.3): Arabidopsis thaliana ADK1 (O82514), ADK2 (Q9FK35); Bacillus subtilis adk (P16304); Bordetella pertussis adk (J7RC67); Bos taurus AK2 (P08166), AK4 (Q0VCP1); Cyprinus carpio ak1 (P12115); Escherichia coli adk (P69441); Gallus gallus AK1 (P05081); Geobacillus stearothermophilus adk (P27142); Homo sapiens AK1 (P00568), AK7 (Q96M32), AK8 (Q96MA6); Oryctolagus cuniculus; Penicillium chrysogenum ADK1 (B6GZ61); Saccharomyces cerevisiae ADK1 (P07170)
   nucleoside-triphosphate---adenylate kinase (EC 2.7.4.10): Bos taurus AK3 (P08760); Homo sapiens AK4 (P27144)
   guanylate kinase (EC 2.7.4.8): Arabidopsis thaliana GK-1 (P93757)
   nucleoside-phosphate kinase (EC 2.7.4.4): Homo sapiens AK9 (Q5TCS8)
   inhibitors (-): 3'-O-(4-Benzoyl)benzoyl ATP; Bis(5'-adenosyl) pentaphosphate
   cofactors: Mg2+
201. 2 D-Glucose 1-phosphate <-> alpha-D-Glucose + alpha-D-Glucose 1,6-bisphosphate
202. L-Lactate <-> L-Lactate
   enzyme (EC ): Enterococcus faecalis; Homo sapiens SLC16A7 (O60669); Mus musculus Slc16a1 (P53986); Plasmodium falciparum; Rattus norvegicus Slc16a1 (P53987); Rhizobium leguminosarum mctP (Q1M7A2)
   (EC -): Homo sapiens
   inhibitors (-): 3-Isobutyl-1-methylxanthine; 4,4'-Dibenzamidostilbene-2,2'-disulfonate; 4-Acetamido-4'-isothiocyanostilbene-2,2'-disulphonic acid; 4-Methyl-2-oxopentanoate; 4-Nitro-4'-benzamidostilbene-2,2'-disulfonate; 5-Nitro-2-(3-phenylpropylamino)benzoic acid; D-Lactate; DIDS; Mersalyl acid; N,N,N',N'-Tetrabenzyl-4,4'-diaminostilbene-2,2'-disulfonate; Niflumic acid; Phenylcinnamate; Phenylpyruvate; Phloretin; Pyruvate; alpha-Cyano-4-hydroxycinnamate; alpha-Cyano-beta-(1-phenylindol-3-yl)acrylate; alpha-Cyanocinnamate; alpha-Fluorocinnamate; alpha-Ketovaline; p-Chloromercuribenzenesulfonate
203. NAD+ + L-Lactate <-> Pyruvate + NADH + H+
   L-lactate dehydrogenase (EC 1.1.1.27): Acholeplasma laidlawii; Anas platyrhynchos LDHB (P13743); Bacillus subtilis ldh (P13714); Bos taurus LDHA (P19858), LDHB (Q5E9B1); Bufo calamita; Enterococcus faecalis ldh2 (Q838C9), ldh1 (Q839C1); Escherichia coli metB (P00935); Gallus gallus LDHB (P00337), LDHA (P00340); Geobacillus stearothermophilus ldh (P00344); Hippoglossus stenolepis; Homo sapiens LDHA (P00338), LDHB (P07195); Ipomoea batatas; Lactobacillus brevis; Lactobacillus casei ldh (P00343); Lactobacillus curvatus; Lactobacillus helveticus ldh (O32765); Lactobacillus pentosus ldh (P56511); Lactobacillus plantarum ldh1 (P56512); Lactococcus lactis ldh (A2RKA4), ldh (D8KFT1), ldh (P0CI34); Lactococcus lactis subsp. cremoris ldh1 (P04034), ldh2 (P0C2T6), ldh (P0CI34); Lactococcus lactis subsp. lactis ldh1 (Q01462), ldh3 (Q9CGG8), ldh2 (Q9CII4); Leuconostoc mesenteroides; Meleagris gallopavo; Molinema dessetae; Mus musculus; Oenococcus oeni; Oryctolagus cuniculus LDHB (P13490), LDHA (P13491); Pediococcus damnosus; Pediococcus pentosaceus; Phasianus colchicus; Plasmodium berghei; Plasmodium falciparum P13774, Q27743, Q6VVP7, LDH-P (Q71T02), Q76NM3; Plasmodium malariae Q6JH31; Plasmodium ovale Q6JH32; Plasmodium vivax LDH (Q4PRK9), Q6JH30; Pterocnemia pennata; Rana catesbeiana; Rana perezi; Rattus norvegicus; Schistosoma mansoni; Sphyraena argentea ldha (O13276); Sphyraena barracuda; Sphyraena idiastes ldha (O13277); Sphyraena lucasana ldha (O13278); Squalus acanthias ldha (P00341); Streptococcus mutans ldh (P26283); Streptococcus pyogenes; Streptococcus pyogenes serotype M49 ldh (B5XLJ8); Struthio camelus; Sus scrofa LDHB (P00336); Thunnus sp.; Toxoplasma gondii
   D-lactate dehydrogenase (EC 1.1.1.28): Rattus norvegicus
   With NAD(+) or NADP(+) as acceptor (EC 1.1.1): Lactobacillus confusus P14295
   activators (+): 2-Oxoglutarate; Co2+; FDP; Fructose 1,6-bisphosphate; Mn2+; Oxamate; Phosphate
   inhibitors (-): 1,1'-Dideoxygossylic acid; 2-Oxoglutarate; 3-Pyridinealdehyde dinucleotide; 7-Benzoyl-2,3-dihydroxy-6-methyl-4-n-propyl-1-naphthoic acid; ADP; ATP; Cupric sulfate; Deamino-NAD+; Gossylic iminolactone; Gossylic lactone; Gossylic nitrile 1,1'-diacetate; Gossylic nitrile 1,1'-divalerate; Gossypol; Hycanthone; Mercuric chloride; N-4-Methylbenzyloxamic acid; Oxalate; Oxamate; Phosphate; Phosphoenolpyruvate; p-Hydroxymercuribenzoate; thio-NAD+
   cofactors: Mg2+
204. ATP + H2O <-> ADP + Phosphate
   acid phosphatase (EC 3.1.3.2): Glycine max PAP (Q09131); Homo sapiens ACP5 (P13686); Ipomoea batatas PAP1 (Q9SE00); Lupinus luteus; Musa acuminata; Phaseolus vulgaris P80366; Solanum lycopersicum P83379, P83380
   adenosinetriphosphatase (EC 3.6.1.3): Bacillus subtilis; Clostridium thermocellum Cthe_2577 (A3DIJ8); Enterococcus hirae; Gallus gallus; Helicobacter pylori; Methanocaldococcus jannaschii; Mycoplasma hominis oppA (D1J7T8); Rattus norvegicus Atad1 (Q505J9); Saccharomyces cerevisiae HSP104 (P31539); Salmo salar
   hexokinase (EC 2.7.1.1): Saccharomyces cerevisiae HXK2 (P04807)
   glucokinase (EC 2.7.1.2): Homo sapiens GCK (P35557)
   H+-transporting two-sector ATPase (EC 7.1.2.2): Bacillus PS3 atpD (P07677), atpA (P09219); Bacillus megaterium; Bacillus subtilis atpA (P37808), atpD (P37809), atpG (P37810), atpH (P37811), atpC (P37812); Enterococcus faecium; Lactobacillus casei; Lactococcus lactis; Saccharomyces cerevisiae; Streptococcus milleri; Streptococcus mutans atpE (P95783), atpB (P95784), atpF (P95785), atpH (P95786), atpA (P95787), atpG (P95788), atpD (P95789), atpC (P95790); Streptococcus salivarius; Streptococcus sanguis
   N-acylneuraminate-9-phosphatase (EC 3.1.3.29): Homo sapiens NANP (Q8TBE9)
   enzyme (EC ): Homo sapiens ABCG2 (Q9UNQ0); Methanocaldococcus jannaschii patS (Q58378); Oncorhynchus mykiss ABCG2 (A8IJF9)
   myosin ATPase (EC 5.6.1.8): Oryctolagus cuniculus
   In phosphorous-containing anhydrides (EC 3.6.1): Escherichia coli purK (P09029), purT (P33221), rsgA (P39286); Hepatitis C virus (isolate 1); Homo sapiens RHOBTB3 (O94955); Oryctolagus cuniculus EIF4A1 (P29562); Rattus norvegicus; Saccharomyces cerevisiae TIF1 (P10081)
   chaperonin ATPase (EC 5.6.1.7): Escherichia coli groEL (P0A6F5), groES (P0A6F9)
   nucleoside-triphosphatase (EC 3.6.1.15): Bacteriophage phi-13; Bacteriophage phi-6; Bacteriophage phi-8; Homo sapiens NTPCR (Q9BSD7); SARS coronavirus
   non-chaperonin molecular chaperone ATPase (EC 3.6.4.10): Escherichia coli clpB (P63284); Pseudomonas aeruginosa amiB (Q51416); Saccharomyces cerevisiae HSP104 (P31539)
   RNA helicase (EC 3.6.4.13): Bamboo mosaic virus O37174; Homo sapiens DDX39B (Q13838); Saccharomyces cerevisiae C7GTW8, DED1 (P06634), DBP3 (P20447), HCA4 (P20448), ROK1 (P45818), HAS1 (Q03532)
   DNA helicase (EC 3.6.4.12): Escherichia coli uvrD (P03018); Homo sapiens PIF1 (Q9H611), RAD54L2 (Q9Y4B4); Saccharomyces cerevisiae HCS1 (P34243)
   xenobiotic-transporting ATPase (EC 7.6.2.2): Bacillus subtilis bmrA (O06967); Mus musculus Abcb1b (P06795)
   Metalloendopeptidases (EC 3.4.24): Escherichia coli ftsH (P0AAI3)
   Acting on acid anhydrides; involved in cellular and subcellular movement (EC 3.6.4): Caenorhabditis elegans figl-1 (O16299); Escherichia coli rho (P0AG30); Homo sapiens; Mycobacterium tuberculosis rho (P9WHF3); Saccharomyces cerevisiae YEF3 (P16521); Sus scrofa
   catalysing transmembrane movement of substances (EC 3.6.3): Arabidopsis thaliana SMXL4 (Q9SZR3); Bacillus subtilis bmrA (O06967); Plasmodium falciparum
   apyrase (EC 3.6.1.5): Arabidopsis thaliana HSP90-7 (Q9STX5); Canis familiaris HSP90B1 (P41148); Homo sapiens ENTPD3 (O75355), ENTPD2 (Q9Y5L3); Mus musculus Entpd2 (O55026), Entpd3 (Q8BFW6), Entpd8 (Q8K0L2); Rattus norvegicus Entpd8 (Q5DRK1); Saccharomyces cerevisiae HSP82 (P02829); Sus scrofa ENTPD1 (Q9MYU4)
   Phosphoric monoester hydrolases (EC 3.1.3): Escherichia coli cca (P06961); Saccharomyces cerevisiae PMS1 (P14242), MLH1 (P38920)
   Acting on acid anhydrides (EC 3.6): Homo sapiens GET3 (O43681), ABCB7 (O75027); Mycobacterium tuberculosis eccB1 (P9WNR7); Saccharomyces cerevisiae
   H+-exporting ATPase (EC 7.1.2.1): Arabidopsis thaliana AHA2 (P19456)
   microtubule-severing ATPase (EC 5.6.1.1): Homo sapiens SPAST (Q9UBP0); Mus musculus Kif14 (L0N7N1)
   alkaline phosphatase (EC 3.1.3.1): Homo sapiens
   mitogen-activated protein kinase (EC 2.7.11.24): Mus musculus Mapk14 (P47811)
   Phosphoric diester hydrolases (EC 3.1.4): Homo sapiens; Mus musculus Smpdl3a (P70158)
   phospholipid-translocating ATPase (EC 7.6.2.1): Escherichia coli msbA (P60752)
   endopeptidase La (EC 3.4.21.53): Escherichia coli lon (P0A9M0); Thermoplasma acidophilum Ta1081 (Q9HJ89)
   tRNAMet cytidine acetyltransferase (EC 2.3.1.193): Escherichia coli tmcA (P76562)
   vesicle-fusing ATPase (EC 3.6.4.6): Arabidopsis thaliana SKD1 (Q9ZNT0)
   magnesium chelatase (EC 6.6.1.1): Arabidopsis thaliana CHLI1 (P16127), CHLI2 (Q5XF33)
   signal-recognition-particle GTPase (EC 3.6.5.4): Mycobacterium tuberculosis ftsY (P9WGD9)
   Linked to the hydrolysis of a nucleoside triphosphate (EC 7.4.2): Homo sapiens ABCB10 (Q9NRK6)
   BC-type polyamine transporter (EC 7.6.2.11): Escherichia coli potA (P69874)
   protein-secreting ATPase (EC 7.4.2.8): Shigella flexneri sctN (P0A1C1), sctL (Q99PY0)
   adenylylsulfatase (EC 3.6.2.1): Bos taurus
   Phosphotransferases with an alcohol group as acceptor (EC 2.7.1): Saccharomyces cerevisiae
   activators (+): (Glutathione)4[2Fe(III)-2S] cluster; Acetyl-CoA; Actin; Casein; Concanavalin A; DNA; Dextran; Di[3-deoxy-D-manno-octulosonyl]-lipid A; L-Ascorbate; Mg2+; Microtubule; MxiN; N-Octyl-beta-D-glucoside; Ni2+; Peptide; Poly(A); Poly-L-lysine; RNA; Reduced glutathione; Ribosome; Single-stranded DNA; Sodium arsenite; Sulfasalazine; Tubulin dimer; Zinc mesoporphyrin IX; tRNA(Met)
   inhibitors (-): 1-Naphthol-3,6-disulfonic acid; Adenosine 5-O-(3-thiotriphosphate); Azide; Bicozamycin; Dihydrobicyclomycin; F-; GroES; Guanidium chloride; MxiN; N-Benzyl-p-toluenesulfonamide; Suramin; Vanadate; ortho-Vanadate; tRNA
   cofactors: Ca2+; Fe3+; Magnesium chloride; Mg2+; Mn2+; Poly(C); Poly(dA); RNA; RNA (poly(A)); RNA (poly(C)); RNA (poly(U)); Single-stranded DNA; Zn2+; dsRNA; rRNA
205. D-Glucose 1-phosphate <-> alpha-D-Glucose 6-phosphate
   phosphoglucomutase (EC 5.4.2.2): Rattus norvegicus Pgm1 (P38652); Saccharomyces cerevisiae
206. Phosphate + (1,4-alpha-D-Glucosyl)n <-> D-Glucose 1-phosphate + (1,4-alpha-D-Glucosyl)n
   phosphorylase (EC 2.4.1.1): Rattus norvegicus; Zapus hudsonius